Protopanaxadiol
KEGG compound C20715
Also called: Dammar-24-ene-3beta,12beta,20-triol; (20S)-Protopanaxadiol

Properties:
- Formula: C30H52O3
- Exact mass: 460.3916
- Mol weight: 460.73

Reactions:
- Dammarenediol-II + [Reduced NADPH---hemoprotein reductase] + Oxygen <=> Protopanaxadiol + [Oxidized NADPH---hemoprotein reductase] + H2O (R10540, EC 1.14.14.120, 1.14.13.183)
- Protopanaxadiol + [Reduced NADPH---hemoprotein reductase] + Oxygen <=> Protopanaxatriol + [Oxidized NADPH---hemoprotein reductase] + H2O (R10591, EC 1.14.14.121, 1.14.13.184)
- UDP-glucose + Protopanaxadiol <=> UDP + Ginsenoside C-K (R12382, EC 2.4.1.363)
- UDP-glucose + Protopanaxadiol <=> UDP + (20S)-Ginsenoside Rh2 (R12383, EC 2.4.1.364)

Pathways:
- Biosynthesis of various plant secondary metabolites (map00999)
- Biosynthesis of secondary metabolites (map01110)

Classification:
- Dietary phytochemicals [br08012.html] > Other phytochemicals

Cross-references:
- CAS: 30636-90-9
- PubChem: 254741184
